Organism: Saccharomyces cerevisiae S288C
Source: Gene Ontology annotations (SGD)

Activated targets (18):
- SSA1 (S000000004), Hsp70 family ATPase SSA1: target of positive regulation of transcription by RNA polymerase II, mutant phenotype, PMID 27320198
- FES1 (S000000305), Hsp70 nucleotide exchange factor FES1: target of positive regulation of transcription by RNA polymerase II, mutant phenotype, PMID 27320198
- MDJ1 (S000001878), Mdj1p: target of positive regulation of transcription by RNA polymerase II, mutant phenotype, PMID 27320198
- HSP42 (S000002578), heat shock protein HSP42: target of positive regulation of transcription by RNA polymerase II, mutant phenotype, PMID 27320198
- AHA1 (S000002622), Aha1p: target of positive regulation of transcription by RNA polymerase II, mutant phenotype, PMID 27320198
- HSP78 (S000002666), chaperone ATPase HSP78: target of positive regulation of transcription by RNA polymerase II, mutant phenotype, PMID 27320198
- BTN2 (S000003374), Btn2p: target of positive regulation of transcription by RNA polymerase II, mutant phenotype, PMID 27320198
- SSA2 (S000003947), Hsp70 family chaperone SSA2: target of positive regulation of transcription by RNA polymerase II, mutant phenotype, PMID 27320198
- HSP104 (S000003949), chaperone ATPase HSP104: target of positive regulation of transcription by RNA polymerase II, mutant phenotype, PMID 27320198
- CPR6 (S000004206), peptidylprolyl isomerase CPR6: target of positive regulation of transcription by RNA polymerase II, mutant phenotype, PMID 27320198
- HSC82 (S000004798), Hsp90 family chaperone HSC82: target of positive regulation of transcription by RNA polymerase II, mutant phenotype, PMID 27320198; target of positive regulation of transcription by RNA polymerase II, mutant phenotype, during or as part of cellular response to heat, PMID 9296388
- SIS1 (S000004952), type II HSP40 co-chaperone SIS1: target of positive regulation of transcription by RNA polymerase II, mutant phenotype, PMID 27320198
- YDJ1 (S000005008), type I HSP40 co-chaperone YDJ1: target of positive regulation of transcription by RNA polymerase II, mutant phenotype, PMID 27320198
- HCH1 (S000005225), Hch1p: target of positive regulation of transcription by RNA polymerase II, mutant phenotype, PMID 27320198
- STI1 (S000005553), Hsp90 cochaperone STI1: target of positive regulation of transcription by RNA polymerase II, mutant phenotype, PMID 27320198
- HSP82 (S000006161), Hsp90 family chaperone HSP82: target of positive regulation of transcription by RNA polymerase II, mutant phenotype, PMID 27320198; target of positive regulation of transcription by RNA polymerase II, mutant phenotype, during or as part of cellular response to heat, PMID 9296388
- CUR1 (S000006362), Cur1p: target of positive regulation of transcription by RNA polymerase II, mutant phenotype, PMID 27320198
- MBF1 (S000007253), multiprotein-bridging factor 1: target of positive regulation of transcription by RNA polymerase II, mutant phenotype, PMID 27320198

Regulon: HSF1 regulon
Regulator gene: S000003041, stress-responsive transcription factor HSF1
